# The Pmf-dissipating Cannabalism Toxin SdpC (SdpC) Family (TC 9.B.139)

Transporter Classification Database family. Class 9: Incompletely Characterized Transport Systems; subclass 9.B: Putative transport proteins.

Bacillus subtilis SDP (SdpC) is a peptide toxin that kills cells outside the biofilm to support continued growth. Purified SDP, like endogenously produced SDP, delays sporulation, and the SdpI immunity protein (TC# 9.A.32.1.1) confers SDP resistance. SDP kills a variety of Gram-positive Firmicutes as well as Escherichia coli with a compromised outer membrane, suggesting that it participates in defence of the B. subtilis biofilm against cannibalism and kills other Gram-positive bacteria. Fluorescence microscopy revealed that the effect of SDP on cells differs from that of nisin, nigericin, valinomycin and vancomycin-KCl but resembles that of CCCP, DNP and azide by rapidly collapsing the pmf. It may function as a proton channel or carrier. Loss of the pmf triggers the slower process of autolysis (Lamsa et al. 2012). This secondary consequence of SDP treatment is not required for cell death since an autolysin-defective lytC, lytD, lytE, lytF strain failed to lyse but is nevertheless killed by SDP. The mechanism of pmf collapse is unknown, but collapsing it is an ideal mechanism for a toxin involved in cannibalism and biofilm defence, since this would incapacitate neighbouring cells by inhibiting motility and secretion of proteins and toxins and by inducing autolysis, thereby releasing nutrients that promote biofilm growth. May be distantly related to proponicin F (255 aas) and other members of TC family 9.B.86.